dclk2a (ZFIN:ZDB-GENE-050420-170)
GO-CAM causal activity model. Organism: Danio rerio.

Annotated activities:
- dclk2a acts causally upstream of or within hyperosmotic response [PMID 24582561]
- dclk2a acts causally upstream of or within protein autophosphorylation [PMID 17498644, PMID 24582561]
- dclk2a acts causally upstream of or within protein phosphorylation [PMID 20097902, PMID 24582561]
- dclk2a has protein kinase activity [PMID 17498644]
- dclk2a has protein serine/threonine kinase activity [PMID 17498644, PMID 20097902]
Other statements:
- dclk2a (located in cytoplasm) [PMID 17498644]
- dclk2a (located in microtubule cytoskeleton) [PMID 17498644]
- dclk2a (located in nucleus) [PMID 24582561]
- dclk2a (located in synaptic vesicle) [PMID 20097902]